MDH1 (Homo sapiens): relations recorded in PathBank
These relations were computed from reaction records, so a cited paper may support only one of the underlying steps.

MDH1 catalyses a step that follows the step catalysed by CA1; GOT1 [PMID 2225456, 2241899, 2775751, 3052244, 3346220, 6625603 and 10 more]; HSD17B3; MDH2; NADSYN1; NDUFS2; NDUFS3; NDUFS7; NOS3; NQO1; PCCA; PCCB; UGDH; XDH.
MDH1 catalyses a step that precedes the step catalysed by GPD1; HSD17B3; MDH2; MTHFR; NADK; NDUFS2; NDUFS3; NDUFS7; NOS3; NQO1; SOD1; SOD2; SOD3; UGDH; XDH.